Effect of rapamycin, NVP-BEZ235, aspirin, and metformin on PI3K/AKT/mTOR signaling pathway of PIK3CA-related overgrowth spectrum (PROS)
The effect of rapamycin, NVP-BEZ235, aspirin, and metformin on PI3K/AKT/mTOR signaling pathway of PIK3CA-related overgrowth spectrum (PROS). Yasuyo Suzuki, et al. Oncotarget. 2017 Jul 11;8(28):45470-45483. PMC5542201, F3

The following abbreviations are used: PTEN, phosphatase and tensin homolog; PDK1, 3-phosphoinositide dependent kinase 1; TSC1/2, tuberous sclerosis complex proteins 1 and 2; Pheb, Ras homolog enriched in brain; S6K1, ribosomal protein S6 kinase 1; BAD, BCL-2-associated death promoter; IKKs, IκB kinases; CREB, cyclic AMP response element binding protein.

Automatic matches of the figure's words to Homo sapiens gene names (unchecked): PDK1, PTEN, BAD, TSC2, TSC1, RHEB
